MNXR181654: aldehyde dehydrogenase [NAD(P)+]

Reaction: 2 H(+) + (5Z,7E,9E,14Z,17Z)-icosapentaenoate + NADPH = abieta-7,13-dien-18-al + NADP(+) + H2O
Mass and charge balanced.
Compounds:
- H(+) (MNXM1; mnx:PROTON), H, charge 1, SMILES [H+]
- (5Z,7E,9E,14Z,17Z)-icosapentaenoate (MNXM4185; chebi:60025), C20H29O2, charge -1, SMILES CC/C=C\C/C=C\CCC/C=C/C=C/C=C\CCCC(=O)[O-]
- NADPH (MNXM738702; chebi:57783), C21H26N7O17P3, charge -4, SMILES NC(=O)C1=CN([C@@H]2O[C@H](COP(=O)([O-])OP(=O)([O-])OC[C@H]3O[C@@H](N4C=NC5=C4N=CN=C5N)[C@H](OP(=O)([O-])[O-])[C@@H]3O)[C@@H](O)[C@H]2O)C=CC1
- abieta-7,13-dien-18-al (MNXM490943; chebi:29509), C20H30O, charge 0, SMILES CC(C)C1=CC2=CC[C@@H]3[C@](C)(CCC[C@@]3(C)C=O)[C@H]2CC1
- NADP(+) (MNXM5; chebi:58349), C21H25N7O17P3, charge -3, SMILES NC(=O)C1=CC=C[N+]([C@@H]2O[C@H](COP(=O)([O-])OP(=O)([O-])OC[C@H]3O[C@@H](N4C=NC5=C4N=CN=C5N)[C@H](OP(=O)([O-])[O-])[C@@H]3O)[C@@H](O)[C@H]2O)=C1
- H2O (WATER; mnx:WATER), H2O, charge 0, SMILES [H]O[H]
EC numbers: 1.2.1.5 (aldehyde dehydrogenase [NAD(P)(+)])

The same reaction in each source database:
- ModelSEED rxn36335 (aldehyde dehydrogenase [NAD(P)+]; ALDEHYDE-DEHYDROGENASE-NADORNOP+-RXN.c.metaexp.5Z7E9E14Z17Z-EICOSAPENTAENOATE_CPD-8693_NADP_NADPH; ALDH; aldehyde:NAD(P)+ oxidoreductase): H2O + NADP + Abietal = NADPH + 2 H+ + (5Z,7E,9E,14Z,17Z)-Eicosapentaenoate
